chlormidazole
Rattus norvegicus, Comparative Toxicogenomics Database, MeSH C006971

Effects on cell and tissue processes:
- chlormidazole inhibits the reaction [Triiodothyronine results in increased positive regulation of thyroid hormone mediated signaling pathway], in Pituitary Gland, Cell Line (PMID 30818834)
